Abrin (ABR)-triggered apoptosis
Involvement of Prohibitin Upregulation in Abrin-Triggered Apoptosis. Yu-Huei Liu, et al. Evid Based Complement Alternat Med. 2012;2012:605154. PMC3179879, Figure 5

A model of abrin (ABR)-triggered apoptosis. ABR-induced apoptosis may occur through at least 3 pathways: first, inhibition of protein synthesis by its N-glycosidase activity; second, modulation of the function of mitochondria by specific interaction with antioxidant protein-1 (AOP-1); and third, interference with the transcription regulated by prohibitin (PHB). Repression of prohibitin attenuates ABR-triggered apoptosis via preventing the expression of BAX, cleaved-caspase 3, and cleaved-poly(ADP-ribose) polymerase (PARP). Once PHB is upregulated by ABR through the JNK/SAPK signaling pathway, the expression of proapoptotic gene Bax is turned on through the nuclear translocation and p53 interaction of PHB, by which activates the caspase cascade, and finally, apoptosis occurs.

Automatic matches of the figure's words to Homo sapiens gene names (unchecked): ABRA, ROS1, BAX
